Candidate Homo sapiens genes, from OCR of the figure and alias matching: PIK3CA, PIK3CB, PIK3CD, PIK3CG, PIK3R3, PIK3R4, PIK3R5, PIK3R6, PIK3R1, PIK3R2, PTEN, AKT1, AKT2, AKT3, RUNX2

Caption: A Diagrammatic Sketch of miR-26a-5p-Mediated Osteoblast DifferentiationmiR-26a-5p is upregulated in bone and reduces PTEN translation, thereby activating the PI3K-AKT signaling pathway, subsequently inducing RunX2 expression and increasing bone formation.
Paper: miRNA-26a-5p Accelerates Healing via Downregulation of PTEN in Fracture Patients with Traumatic Brain Injury. Yuan Xiong, et al. Mol Ther Nucleic Acids. 2019 Sep 6;17:223-234. PMC6610686, F7
Pathway figure: miRNA-26a-5p Accelerates Healing via Downregulation of PTEN in Fracture Patients with Traumatic Brain Injury
